Organism: Homo sapiens
Source: UniProt tissue, tissue

Members (3):
1. CNIH1, CNIH2, CNIH3

Category: Dorsolateral prefrontal cortex of patients with schizophrenia (postmortem brain study)